EC 2.7.1.27: erythritol kinase (D-erythritol 4-phosphate-forming) (BRENDA)
Reaction: ATP + erythritol = ADP + D-erythritol 4-phosphate
Class: Transferases > Transferring phosphorus-containing groups > Phosphotransferases with an alcohol group as acceptor
Synonyms: erythritol kinase, kinase, erythritol (phosphorylating)

Protein in Acidipropionibacterium acidipropionici: studied in [Holten 1961]
Natural substrates and products in Acidipropionibacterium acidipropionici: ATP + erythritol -> ADP + L-erythritol 1-phosphate (first step in erythritol metabolism) [Holten 1961]
Substrates and products in Acidipropionibacterium acidipropionici: ATP + erythritol -> ADP + L-erythritol 1-phosphate [Holten 1961]
Metals and ions in Acidipropionibacterium acidipropionici: Ca2+ (19% as effective as Mg2+) [Holten 1961]; Mg2+ (optimal Mg2+/ATP ratio: 2/1, 15% and 11% inhibition at ratios of 5/1 and 1/1, respectively) [Holten 1961]; Mn2+ (57% as effective as Mg2+) [Holten 1961]
Inhibitors (-) in Acidipropionibacterium acidipropionici: Mg2+ (optimal Mg2+/ATP ratio for activation: 2/1, inhibition at ratios of 5/1 and 1/1) [Holten 1961]
KM in Acidipropionibacterium acidipropionici: 0.876 mM for erythritol (pH 8.6, 28°C) [Holten 1961]; 4.8 mM for ATP (pH 8.6, 28°C) [Holten 1961]
Specific activity in Acidipropionibacterium acidipropionici: 0.51 µmol/min/mg [Holten 1961]
pH optimum in Acidipropionibacterium acidipropionici: 8.6 [Holten 1961]
pH range in Acidipropionibacterium acidipropionici: 6-9 (approx. 55% of maximal activity at pH 6.0, approx. 80% of maximal activity at pH 9.0) [Holten 1961]
Temperature optimum in Acidipropionibacterium acidipropionici: 28 °C (assay at) [Holten 1961]
Storage in Acidipropionibacterium acidipropionici: 3°C, 1 mg/ml bovine serum albumin, at least 1 month, no loss of activity [Holten 1961]
Purification in Acidipropionibacterium acidipropionici: streptomycin, calcium phosphate gel, ammonium sulfate [Holten 1961]

Protein in Brucella abortus: studied in [Sperry 1975, Lillo 2003]
Natural substrates and products in Brucella abortus: ATP + erythritol -> ADP + L-erythritol 1-phosphate (first step in erythritol metabolism) [Sperry 1975]
Substrates and products in Brucella abortus: ATP + erythritol -> ADP + D-erythritol 1-phosphate (product: i.e. L-erythritol-4-phosphate) [Sperry 1975]; ATP + erythritol -> ADP + D-erythritol 1-phosphate [Lillo 2003]; ATP + meso-erythritol -> ADP + meso-erythritol 1-phosphate [Lillo 2003]
KM in Brucella abortus: 0.26 mM for meso-erythritol (pH 8.0, 25°C, recombinant erythritol kinase) [Lillo 2003]; 9.8 mM for ATP (pH 8.0, 25°C, recombinant erythritol kinase) [Lillo 2003]
kcat in Brucella abortus: 230 s-1 for ATP (pH 8.0, 25°C, recombinant erythritol kinase) [Lillo 2003]; 230 s-1 for meso-erythritol (pH 8.0, 25°C, recombinant erythritol kinase) [Lillo 2003]
Localisation in Brucella abortus: soluble [Sperry 1975]
Cloning in Brucella abortus: expression in Escherichia coli [Lillo 2003]
Purification in Brucella abortus: ammonium sulfate, Sephadex G-200 [Sperry 1975]; recombinant enzyme, nickel affinity chromatography [Lillo 2003]

Natural substrates and products in Brucella abortus British 19: ATP + erythritol -> ADP + L-erythritol 1-phosphate (first step in erythritol metabolism) [Sperry 1975]
Substrates and products in Brucella abortus British 19: ATP + erythritol -> ADP + D-erythritol 1-phosphate (product: i.e. L-erythritol-4-phosphate) [Sperry 1975]

References:
[Holten 1961] Holten, D.; Fromm, H.J. Purification and properties of erythritol kinase from Propionibacterium pentosaceum (1961), J. Biol. Chem., 236, 2581-2584.
[Sperry 1975] Sperry, J.F.; Robertson, D.C. Erythritol catabolism by Brucella abortus (1975), J. Bacteriol., 121, 619-630.
[Lillo 2003] Lillo, A.M.; Tetzlaff, C.N.; Sangari, F.J.; Cane, D.E. Functional expression and characterization of eryA, the erythritol kinase of Brucella abortus, and enzymatic synthesis of L-erythritol-4-phosphate (2003), Bioorg. Med. Chem. Lett., 13, 737-739.